Reaction: 4alpha-carboxy-4beta,14alpha-dimethyl-9beta,19-cyclo-5alpha-ergost-24(24(1))-en-3beta-ol + 6 Ferricytochrome b5 + 4 H2O = 24-methylenecycloartanol + 6 Ferrocytochrome b5 + 3 O2
Not balanced or not checked.

The same reaction in each source database:
- KEGG: 24-Methylidenecycloartanol + 6 Ferrocytochrome b5 + 3 Oxygen + 6 H+ <=> 3beta-Hydroxy-4beta,14alpha-dimethyl-9beta,19-cyclo-5alpha-ergost-24(24(1))-en-4alpha-carboxylate + 6 Ferricytochrome b5 + 4 H2O

Names: 24-methylidenecycloartanol,ferrocytochrome-b5:oxygen oxidoreductase (C-4alpha-methyl-hydroxylating); plant 4,4-dimethylsterol C-4alpha-methyl-monooxygenase
EC numbers: 1.14.18.10 (plant 4,4-dimethylsterol C-4alpha-methyl-monooxygenase)
Source identifiers: KEGG R12377
MetaNetX MNXR163808
